Caption: 100% 2-13C glycerol ILE shows that glycine and serine are predominantly synthesized from glyoxylate rather than 3-phosphoglycerate. Feeding 2-13C glycerol to Pt confirmed the MPA prediction that the MIDs of glycine and serine do not represent the labeling of 3-phosphoglycerate as is usual in many organisms. Were this the case, the majority of the 13C label from 2-13C glycerol would appear on the C-2 of glycine and serine, contradicting observation. The observed isotope labeling patterns in serine and glycine can be explained as follows. First, 2-13C glycerol is metabolized to pyruvate and alanine. Carbon rearrangements in the TCA cycle (gray) and back-mixing through anaplerotic reactions and the pentose phosphate pathway account for the small amount of label on alanine{1}. As 3-phosphoglycerate and pyruvate are closely linked to one-another, their MID’s are assumed to be identical. The high abundance of the glycine{12} and serine{123} result from the conversion of pyruvate to acetyl-CoA and glyoxylate. Aminotransferases convert glyoxylate to glycine, which then combines with MTHF to form serine via SHMT. A linear combination of the fluxes from alanine to serine and (glycine + MTHF) to serine produced a set of isotopomers that exactly matched the measured values when the SHMT reaction contributed 91% of the total flux and phosphoserine transaminase contributed 9% of the flux. Arrow widths correspond to relative fluxes. See text for isotopomer notation.
Paper: Experimental evidence and isotopomer analysis of mixotrophic glucose metabolism in the marine diatom Phaeodactylum tricornutum. Yuting Zheng, et al. Microb Cell Fact. 2013;12:109-109. PMC3842785, F6
Pathway figure: 100% 2-13C glycerol ILE shows that glycine and serine are predominantly synthesized from glyoxylate rather than 3-phosphoglycerate
